# fibrolase
EC 3.4.24.72
Class: Hydrolases > Acting on peptide bonds (peptidases) > Metalloendopeptidases
Also called: fibrinolytic proteinase; Agkistrodon contortrix contortrix metalloproteinase; Agkistrodon contortrix contortrix venom metalloproteinase

Reaction:
- Hydrolysis of -Ala14!Leu- in insulin B chain and -Lys413!Leu- in Aalpha-chain of fibrinogen

Comment:
- A 23-kDa, non-hemorrhagic enzyme from the venom of the southern copperhead snake (Agkistrodon contortix contortix). In peptidase family M12 (astacin family)

History:
- EC 3.4.24.72 created 1996

References:
- Retzios AD and Markland FS Jr. A direct-acting fibrinolytic enzyme from the venom of Agkistrodon contortrix contortrix: effects on various components of the human blood coagulation and fibrinolysis systems. Thromb Res 52:541-52 (1988) PMID:3232124
- Guan AL et al. Purification and characterization of a fibrinolytic enzyme from venom of the southern copperhead snake (Agkistrodon contortrix contortrix). Arch Biochem Biophys 289:197-207 (1991) PMID:1898066
- Randolph A et al. Amino acid sequence of fibrolase, a direct-acting fibrinolytic enzyme from Agkistrodon contortrix contortrix venom. Protein Sci 1:590-600 (1992) PMID:1304358
- Loayza SL et al. Resolution of isoforms of natural and recombinant fibrolase, the fibrinolytic enzyme from Agkistrodon contortrix contortrix snake venom, and comparison of their EDTA sensitivities. J Chromatogr B Biomed Appl 662:227-43 (1994) PMID:7719479
- Retzios AD and Markland FS. Fibrinolytic enzymes from the venoms of Agkistrodon contortrix contortrix and Crotalus basiliscus basiliscus: cleavage site specificity towards the alpha-chain of fibrin. Thromb Res 74:355-67 (1994) PMID:8085237
